Deposition of Energy leads to Occurrence, Abnormal Vascular Remodeling
Key event relationship 2785, AOP-Wiki
Upstream event: Deposition of Energy
Downstream event: Occurrence, Abnormal Vascular Remodeling

Taxa (evidence): human (high), mouse (moderate), rat (high)
Life stages: Juvenile (moderate), Adult (high)
Sex: Male (high), Female (high)

Part of:
- Deposition of energy leads to abnormal vascular remodeling (AOP 470)

Description:
Deposition of energy can trigger vascular remodeling through many pathways (Tapio, 2016) including changes to vessel structure and blood flow (Patel, 2020; Sylvester et al., 2018). Pro-inflammatory mediators can be increased, which can result in a low level of inflammation causing intimal thickening (Sylvester et al., 2018). Deposition of energy can generate reactive oxygen species (ROS) and highly reactive radicals sparsely from low- linear energy transfer (LET) radiation and densely from high-LET radiation, which can cause endothelial dysfunction and subsequent vascular remodeling (Boerma et al., 2015; Hughson, Helm & Durante, 2017; Slezak et al., 2017; Soloviev & Kizub, 2019; Sylvester et al., 2018). Increased production of ROS changes the bioavailability of nitric oxide (NO), a diffusible molecule responsible for vasodilation, which leads to inhibited vasomotion and cellular senescence as components of endothelial dysfunction (Patel, 2020; Soloviev & Kizub, 2019). Changes in the expression or activity of proteins in many signaling pathways can lead to endothelial dysfunction (Schmidt-Ullrich et al., 2000; Tapio, 2016). In addition, the increased pro-inflammatory mediators can lead to endothelial dysfunction and therefore, vascular remodeling (Tapio, 2016). Another possible vascular remodeling change is age accelerated atherosclerosis (EPRI, 2020; Hamada et al., 2014). Studies using varying LET, delivered at acute and chronic dose-rates, have shown remodeling of the vasculature (reviewed in Tapio, 2016).

Evidence collection:
The strategy for collating the evidence on radiation stressors to support the relationship is described in Kozbenko et al 2022. Briefly, a scoping review methodology was used to prioritize studies based on a population, exposure, outcome, endpoint statement.

Weight of evidence:
Overall weight of evidence: High

Biological plausibility:
The biological plausibility suggesting that deposition of energy leads to abnormal vascular remodeling is well-supported by reviews and mechanistic studies published in the literature. Vascular remodeling may occur due to aging and diet (Zieman, Melenovsky & Kass, 2005). However, the deposition of energy from ionizing radiation (IR) can accelerate vascular remodeling in the form of accelerated atherosclerosis (Boerma et al., 2015; Boerma et al., 2016; EPRI, 2020; Hamada et al., 2014; Hughson, Helm & Durante, 2017; Mitchell et al., 2019; Sylvester et al., 2018), which can be demonstrated by arterial thickening or the amount of oxidized low-density lipoprotein (oxLDL) (Poznyak et al., 2021). Remodeling normally allows adaptation to long-term hemodynamic changes but can also contribute to vascular diseases (Gibbons & Dzau, 1994). Various short-term post-spaceflight studies have shown vascular remodeling after deposition of energy from space IR (Patel, 2020).
Under physiological conditions, the body maintains a balance of ROS and NO levels. IR generates ROS that can react with NO and reduce its bioavailability, causing endothelial dysfunction and vascular stiffness (Patel, 2020). Similarly, signaling pathways can cause vascular remodeling through endothelial dysfunction and altered NO (Tapio, 2016). Increased ROS or altered signaling can cause a prolonged inflammatory response; this has been observed in animal models exposed to high-LET radiation (Hughson, Helm & Durante, 2017; Sylvester et al., 2018; Tapio, 2016). The low level of inflammation results in intimal thickening and inhibits tissue and vessel recovery (Sylvester et al., 2018). Microvascular injury and inflammation may cause angiogenesis, which prevents vascular resistance (Slezak et al., 2017). However, depending on the source, radiation may have different effects on angiogenesis (Grabham & Sharma, 2013). An increase in pro-angiogenic factors, such as vascular endothelial growth factor (VEGF), secreted as a consequence of photon irradiation can promote angiogenesis. Exposure to low-LET protons and high-LET heavy ion radiation can disturb angiogenesis due to decreased VEGF secretion and tubule formation (Grabham & Sharma, 2013; Sylvester et al., 2018). Matrix metalloproteinases (MPPs) are involved in remodeling of the extracellular matrix (ECM) and can affect various pathological processes after irradiation (Slezak et al., 2017). Following radiation, existing collagen in the heart may be remodeled, which indicates ECM remodeling (Shen et al., 2018; Sridharan et al., 2020; Zieman, Melenovsky & Kass, 2005). Thus, many mechanisms exist via which the deposition of energy can lead to abnormal vascular remodeling; these are generally well understood and described in the literature, leading to a strong weight of evidence for the biological plausibility of this KER.

Empirical evidence:
There is moderate empirical evidence supporting the connection between deposition of energy leading to abnormal vascular remodeling. The evidence was gathered from studies using in vivo rat and mouse models, as well as in vitro models of human vessels and ex vivo human vessel biopsies (Grabham et al., 2011; Hamada et al., 2020; Hamada et al., 2021; Hamada et al., 2022; Russel et al., 2009; Sarkozy et al., 2019; Shen et al., 2018; Soucy et al., 2007; Soucy et al., 2010; Soucy et al., 2011; Sridharan et al., 2020; Yu et al., 2011). The models used stressors such as iron ions (56Fe) (Soucy et al., 2011; Yu et al., 2011), gamma rays (Hamada et al., 2020; Hamada et al., 2021; Hamada et al., 2022; Soucy et al., 2007; Soucy et al., 2010), X-rays (Hamada et al., 2021; Hamada et al., 2022; Shen et al., 2018), electrons (Sarkozy et al., 2019), protons and oxygen ions (16O) (Sridharan et al., 2020). Vascular stiffness measured by pulse wave velocity (PWV) and vascular composition (Hamada et al., 2020; Hamada et al., 2021; Hamada et al., 2022; Shen et al., 2018; Soucy et al., 2007; Soucy et al., 2010; Soucy et al., 2011; Sridharan et al., 2020), vessel thickness/diameter measured directly (Sarkozy et al., 2019; Shen et al., 2018; Soucy et al., 2011; Sridharan et al., 2020; Yu et al., 2011) and other morphological changes (Hamada et al., 2020; Hamada et al., 2021; Hamada et al., 2022) were used as endpoints for vascular remodeling.
Dose Concordance
PWV is often measured to determine vascular stiffness and therefore remodeling, where PWV is quadratically proportional to Young's modulus (measure of a material’s stiffness) (Pereira, Correia & Cardoso, 2015; Soucy et al., 2011). The PWV of irradiated rats increased with an increase in radiation dose. Across several studies, 0.5, 1, 1.6, and 5 Gy doses were tested, with responses of 1.1 to 1.2-fold changes to PWV (Soucy et al., 2007, 2010, 2011). PWV is also quadratically proportional to the vessel diameter and inversely quadratically proportional to the vessel wall thickness. However, Soucy et al. (2011) found no significant change in the aortic wall thickness:lumen diameter ratio, indicating the change in PWV was due to changes in vessel composition and not geometric remodeling. Collagen composition in the membrane was also measured to determine vascular composition and therefore remodeling, with increased collagen indicating stiffness (Zieman, Melenovsky & Kass, 2005). Collagen accumulation increased 1.4-fold after 18 Gy X-ray irradiation (Shen et al., 2018) and 1.5-fold after various regiments of 5 Gy X-rays (Hamada et al., 2021; Hamada et al., 2022) in mice. Following 12 months of 16O exposure, the tissue content of collagen type III peptide increased 2.3-fold and 2-fold at 0.05 Gy and 0.25 Gy, respectively (Sridharan et al, 2020). VE-cadherin, a marker for adherens junctions, decreased 0.2- to 0.3-fold in mice after various regimens of 5 Gy gamma and X-rays, with a high decrease in the acute and fractionated doses and no change after chronic gamma rays (Hamada et al., 2022; Hamada et al., 2021; Hamada et al., 2020). oxLDL increased in mice after X-ray irradiation at both 8 and 16 Gy; however, the increase was not greater at 16 Gy relative to 8 Gy (Azimzadeh et al., 2015).
Vessel thickness was also measured in various studies. Aortic thickness increased 1.4-fold after 18 Gy X-ray irradiation of mice (Shen et al., 2018). Iron ion irradiation on apolipoprotein E (apoE)-deficient mice, a model for atherosclerosis, at both 2 and 5 Gy showed a 1.4-fold increase in carotid artery intima thickness compared to sham-irradiated apoE-deficient mice (Yu et al., 2011). Markers of vascular remodeling, anterior and inferior wall thicknesses in systole (AWTs and IWTs) and diastole (AWTd and IWTd) were measured after a high dose of 50 Gy electrons. AWTs increased 1.3-fold, IWTs increased 1.1-fold, AWTd increased 1.5-fold and IWTd increased 1.2-fold (Sarkozy et al., 2019). In turn, patients having undergone radiation treatment for head and neck or breast cancer with radiation doses totaling 66 Gy and 49 Gy, respectively, observed increased intima-media ratios (IMR) of 1.5- and 1.4-fold, respectively (Russel et al., 2009). Mice that did not show endothelial detachments before irradiation showed high frequencies of detachments after acute doses of 5 Gy gamma and X-rays (Hamada et al., 2020; Hamada et al., 2021). Vascular permeability was also significantly increased after 5 Gy gamma rays in mice (Hamada et al., 2020).
Radiation type can affect the nature of vascular remodeling following exposure. A study using 3D vessel models of endothelial cells in a gel matrix showed that high-LET iron-ions reduces vessel length in both mature and developing vessels after only 0.8 Gy. In contrast, low-LET protons only inhibited growth in developing vessels at 0.8 Gy and required a dose of 3.2 Gy to affect mature vessels. γ radiation required a dose of 0.8 Gy to inhibit vessel growth and 6.4 Gy for any significant breakdown of mature vessels (Grabham et al., 2011).
Time Concordance
In rats irradiated with 5 Gy gamma rays, PWV as a measure of arterial stiffness increased from 3.9 m/s before irradiation to around 4.5 m/s after 1 day, 1 week and 2 weeks (Soucy et al., 2007). Under the same conditions, PWV increased from 4.1 m/s before irradiation to 4.6 m/s after 1 day, 4.9 m/s after 1 week, and 4.8 after 2 weeks in a separate study by the same authors (Soucy et al., 2010). Using 1 Gy iron ions instead, PWV increased by 0.5 m/s both 4 months and 8 months post-irradiation (Soucy et al., 2011). Mice irradiated with 18 Gy X-rays showed significantly increased aortic thickness 1.4-fold after 7 days and 1.3-fold after 14 and 28 days, while collagen accumulation increased 1.4-fold after 14, 28 and 84 days (Shen et al., 2018). ApoE-deficient mice that were irradiated with both 2 and 5 Gy iron ions showed a 1.4-fold increase in carotid artery intima thickness after 13 weeks compared to controls (Yu et al., 2011). Mice irradiated with 8 and 16 Gy of X-rays showed increased oxLDL levels at 16 weeks post-irradiation (Azimzadeh et al., 2015). Ventricular posterior wall thickness decreased at 3- and 5-months post-irradiation, and PWV increased at 12 months post-irradiation with 16O irradiation (Sridharan et al., 2020). The results suggest that 16O irradiation may lead to long-term vascular dysfunction in rats similar to iron ions in the studies by Soucy et al. (2011) and Yu et al. (2011). Collagen type III increased 2.4-fold after 12 months of 0.5 Gy proton irradiation (Sridharan et al., 2020). CD2, CD4 and CD8 markers for the T-protein lymphocytes that are thought to be involved with promoting hypertension and microvascular remodeling increased in rat hearts 6 months after a 0.1 Gy dose of 16O, and 12 months after a single 0.5 Gy dose of 16O (Sridharan et al., 2020). Mice irradiated with 5 Gy gamma rays showed increased endothelial detachments, increased vascular permeability and VE-cadherin expression at 1, 3 and 6 months after irradiation (Hamada et al., 2020; Hamada et al., 2021). VE-cadherin was also increased 12 months after irradiation, but endothelial detachments were no longer present (Hamada et al., 2022).
Essentiality
Vascular remodeling such as arterial stiffness occurs naturally with aging, but deposition of energy can accelerate this process (Zieman, Melenovsky & Kass, 2005). Since deposited energy initiates events immediately, the removal of deposited energy also supports the essentiality of the key event. Studies that do not deposit energy are observed to have no downstream effects.

Uncertainties and inconsistencies:
-
Not all results show the expected dose-response. For example, total collagen and collagen type III peptide levels studied in Sridharan et al. (2020) did not consistently increase with increasing dose. Similarly, oxLDL levels were higher at the 8 Gy dose compared to the 16 Gy dose (Azimzadeh et al., 2015).
-
Low doses of radiation administered at a low dose rate have been shown to be anti-inflammatory leading to improved vascular function (reviewed in Guéguen et al., 2019).
-
Ebrahimian et al. (2015) highlights the importance of dose-rate effects, demonstrating that lower dose rates of radiation exposure in vitro can lead to a more subdued inflammatory response and reduced changes in vascular networks compared to high dose rates.
-
Yu et al. (2011) showed that intimal thickness increased at 13 weeks after iron ion irradiation of apoE-deficient mice. At 40 weeks post-irradiation, intimal thickness remained at similar levels, but the level was no longer statistically significant because the sham-irradiated group showed higher intimal thickness.

Known modulating factors:
Modulating factor | Details | Effects on the KER | References
Drug | Oxypurinol (Oxp, a xanthine oxidase (XO) inhibitor to prevent ROS production) | Oxp treatment reduced PWV after irradiation through reduced oxidative stress | (Soucy et al., 2010; Soucy et al., 2011)
Drug | hBMSCs (human bone marrow mesenchymal stem cells, assist in repairing vascular injuries) | Treatment with hBMSCs reduced aortic thickness after irradiation | (Shen et al., 2018)
Sex | Epidemiology and pathophysiology of vascular remodeling related to CVD progression differs between the sexes. | Sex hormones are thought to play a role in several remodeling mechanisms such as hypertrophy, inflammation, fibrosis and apoptosis. Sex-specific genetic components are also involved in the variation of remodelling between sexes. | (Winham, de Andrade & Miller, 2015; Kessler et al., 2019)
Age | Increased age increases the occurrence and severity of vascular remodelling | Advanced age is linked to vascular changes such as luminal enlargement with wall thickening and decrease of endothelial function with related increase in vessel stiffness. The effect of radiation exposure is sometimes referred to as an acceleration of age-related cardio-pathology. Additionally, age-related changes in sex hormones are modulators of vascular structure. | (North & Sinclair, 2012; Harvey, Montezano, & Touyz, 2015; Ungvari et al., 2018; Kessler et al., 2019)
Genetics | CVD progression (of which vascular remodelling is part) are complex traits with genetic | Traits such as baseline carotid intima-medial thickness (CIMT), vascular stiffness and prevalence of coronary calcification have been found to have a hereditary component and some are shown to vary by ethnicity. Sex-specific genetics also play a role in genetic modulation with some genes relaxed to hypertension and adverse cardiac remodeling processes found on the Y chromosome. Additionally, X chromosome inactivation is implicated in remodelling. | (Berk & Korshunov, 2006; Winham, de Andrade & Miller, 2015)

Quantitative understanding:
The following table provides examples of quantitative understanding of the relationship. All data that is represented is statistically significant unless otherwise indicated.

Response-response relationship:
Dose Concordance
Reference | Experimental Description | Result
Sridharan et al., 2020 | In vivo. In study B, male rats were exposed to oxygen ions (0.01-0.25 Gy). Heart tissue analysis was performed 6-7 and 12 months after radiation using histology and western blots. | Study B: At 12 months after 16O exposure, the tissue content of the 75 kDa collagen type III peptide increased 2.3-fold and 2-fold at 0.05 Gy and 0.25 Gy respectively.
Soucy et al., 2007 | In vivo. Sprague-Dawley rats were irradiated with 137Cs gamma rays (0.5, 1.6, 5 Gy). Vascular stiffness was calculated using PWV with an ECG and doppler probe. | At 0.5 and 1.6 Gy, PWV increased from 3.9 m/s (before irradiation) to 4.2 m/s. At 5 Gy PWV increased to 4.6 m/s.
Grabham et al., 2011 | In vitro. 3D models of human vessels were created using human endothelial cells in gel matrix. Mature and developing vessel models were exposed to iron-ion (1 GeV/nucleon; LET 151 keV/um) and proton (1 GeV/nucleon; LET 0.22 keV/um) radiation at a 0.1-1 Gy/min dose rate or 137Cs gamma radiation at 85 cGy/min dose rate. Vessel length as determined by length of capillary with lumen per cell was evaluated by DTAF staining for proteins and propidium iodide for nuclei. | In mature vessels, iron-ion exposure reduced vessel length significant starting after 0.8 Gy with a 44% decrease in length after 1.6 Gy. Proton exposure produced no significant change, while gamma exposure required a dose of 6.4 Gy for significant vessel length breakdown. In developing vessels iron-ion exposure of 0.8 Gy decreased length by 50%, proton exposure of 0.4 Gy inhibited development and 0.8 Gy decreased length by 60%, while gamma exposure of 0.8 Gy inhibited vessel growth, and 6.4 Gy was required to reduce vessel length.
Soucy et al., 2011 | In vivo. 56Fe ions were used to irradiate rats at 0.5 or 1 Gy (0.5 Gy/min). PWV measured with Doppler probe and ECG and aortic wall thickness:lumen diameter ratio measured with histological analysis were used to determine vascular remodeling. | After 0.5 Gy, there was no significant change in PWV, but at 1 Gy there was a significant 1.1-fold increase in PWV. No change in aortic wall thickness:lumen diameter was observed after either dose.
Yu et al., 2011 | In vivo. 56Fe ions were irradiated onto apoE-/- mice, and intima thickness of the carotid artery was measured using hematoxylin and eosin staining at 0, 2 and 5 Gy doses and a 13- and 40-weeks post-irradiation. | 13-weeks post irradiation, both 2 and 5 Gy doses showed a maximum 1.5-fold elevation in thickness compared to controls. 40-weeks post irradiation there was no significant difference between the control, 2 Gy, and 5 Gy groups.
Soucy et al., 2010 | In vivo. Rats were irradiated with 5 Gy 137Cs gamma radiation and PWV, measured with Doppler probe and ECG was used as a measure of aortic stiffness and vascular remodeling. | After 5 Gy, maximum PWV increased 1.2-fold compared to PWV pre-irradiation.
Hamada et al., 2020 | In vivo. Male mice were irradiated by 5 Gy 137Cs gamma rays (0.5 Gy/min) and compared to 0 Gy control. Vascular remodeling was measured through a Miles assay to show vascular permeability, vascular endothelial cadherin (VE-cadherin, a marker for adherens junctions) levels and number of endothelial detachments. | Vascular permeability increased to a maximum of 16-fold as shown by staining intensity; VE-cadherin decreased to a maximum of 0.2-fold and percent of mice with total endothelial detachments increased from 0 to 90% at the maximum response.
Hamada et al., 2021 | In vivo. Either acute or chronic doses of X-rays and 137Cs gamma rays were given to B6J mice, all resulting in a total 5 Gy dose. X-rays were given as a single acute dose, 25 fractions of 0.2 Gy/fraction spread over 42 days or 100 fractions of 0.05 Gy/fraction spread over 153 days all given at 0.5 Gy/min. Gamma rays were given as a single acute dose at 0.5 Gy/min or chronically at <1.4 mGy/h for 153 days. Vascular remodeling was measured by IMT, collagen content (aniline blue staining), VE-cadherin levels and number of mice with detachments 6 months post-irradiation. | IMT in the aorta increased about 2-fold after all X-ray treatments, but chronic gamma rays did not cause a change and acute gamma rays were not measured. Stained intensity to show collagen content increased about 1.5-fold for both the acute and 25 fractions X-ray regimens, but not in others. VE-cadherin decreased after acute gamma rays (0.2-fold) and all X-ray doses (0.2- to 0.3-fold). After acute gamma and X-rays and 25 fraction X-rays the percent of mice with a detachment went from 0 to a maximum of 100%.
Hamada et al., 2022 | In vivo. Either acute or chronic doses of X-rays and 137Cs gamma rays were given to B6J mice, all resulting in a total 5 Gy dose. X-rays were given as a single acute dose, 25 fractions of 0.2 Gy/fraction spread over 42 days or 100 fractions of 0.05 Gy/fraction spread over 153 days all given at 0.5 Gy/min. Gamma rays were given chronically at <1.4 mGy/h for 153 days. Vascular remodeling was measured by IMT, collagen content (aniline blue staining), VE-cadherin levels and number of mice with detachments 12 months post-irradiation. | IMT in the aorta increased about 1.3-fold after X-rays in acute or 25 fraction regimens, but not after other regimens. Collagen content increased about 1.1-fold for all regimens except X-rays at 100 fractions. VE-cadherin decreased after all X-ray doses (maximum 0.5-fold). No mice were observed to have a detachment.
Azimzadeh et al., 2015 | In vivo. 10-week-old male C57Bl/6 mice received cardiac irradiation at 8 or 16 Gy with X-rays. Serum oxLDL was measured using ELISA. | oxLDL increased 1.2-fold after 8 Gy and 1.1-fold after 16 Gy compared to 0 Gy control.
Shen et al., 2018 | In vivo. Male mice irradiated with 18 Gy X-rays had measurements of aortic thickness determined at various times using hematoxylin and eosin staining. The accumulation of collagen was measured using Sirius red staining. Endpoints were evaluated at 3-, 7-, 14-, 28- and 84-days post exposure and compared to a sham-irradiated control group. | Sham-irradiated control: Thickness and collagen accumulation remained unchanged throughout the timepoints tested. 18 Gy irradiated: Thickness and collagen accumulation were elevated above control at all time points tested. Thickness peaked 7-days post exposure with a 1.4-fold increase compared to controls. Collagen accumulation peaked at 14-days post exposure with a 1.4-fold increase above controls.
Sarkozy et al., 2019 | In vivo. Rats were irradiated with 50 Gy electrons (5 Gy/min). Various markers of vascular remodeling, anterior and inferior wall thicknesses in systole (AWTs and IWTs) and diastole (AWTd and IWTd) were measured with an echocardiograph. Endpoints were evaluated at 1, 3 and 19-weeks post-irradiation. | All three timepoints tested showed significant differences in cardiac structure measures between 50 Gy irradiated and 0 Gy control groups. By week 19, AWTs increased 1.3-fold, IWTs increased 1.1-fold, AWTd increased 1.5-fold and IWTd increased 1.2-fold.
Russel et al., 2009 | Ex vivo. Recipient arteries from 147 patients receiving reconstructive surgery following treatment for head and neck cancer (H&N) or breast cancer (BC) were studied. H&N treatment group received 66 Gy (standard deviation 7 Gy) dose of radiation, while BC group received 49 Gy (standard deviation 3 Gy). Intimal-medial thickness in the form of intima-media ratio (IMR) was assessed through histology and proteoglycan and collagen content were scored. Analysis compared irradiated vessels, unirradiated vessels from the same patient as well as donor controls. | In the H&N group the IMR was 1.5-fold greater without correction for the control artery. In the BC group the IMR increased 1.4-fold after correction for the control artery at a mean of 4 years following irradiation. There was an increase in the proteoglycan content of the intima of the irradiated IMA vessels, from 65% to 73%.

Time scale:
Time Concordance
Reference | Experiment Description | Result
Sridharan et al., 2020 | In vivo. Male rats were exposed to oxygen ions and whole-body protons (0.5 Gy) to measure cardiac function and blood flow in study A. Measurements were taken at 3, 5, 9 and 12 months after radiation. Ultrasound, histology and Western blots were used as measurement methods. In study B, male rats were exposed to oxygen ions (0.01-0.25 Gy). Heart tissue analysis was performed 6-7 and 12 months after radiation using histology and western blots. | Study A: At 3 and 5 months after proton and oxygen ion radiation, there was a significant decrease in left ventricular posterior wall thickness. 12 months after oxygen ion exposures, velocity measures of pulsed wave Doppler of abdominal aorta increased. Cardiac volume increased at all time points in proton exposed rats, with a significance at 3 and 9 months. Collagen type III increased 2.4-fold after 12 months of 0.5 Gy protons radiation. Protein T lymphocyte markers CD2, CD4 and CD8 content in the rat hearts increased 6 months after a dose of 16O at 0.1 Gy. CD2, CD4 and CD8 increased 1.4-fold 12 months after 16O at 0.5 Gy.
Soucy et al., 2007 | In vivo. Sprague-Dawley rat aorta was irradiated with 0.5, 1.6 and 5 Gy 137Cs gamma rays. A measure of vascular stiffness and vascular remodeling was calculated using PWV and measurements taken with an ECG and doppler probe. | At 1 day post irradiation in each group PWV significantly increased. At 1- and 2-weeks levels remained similar to the 1-day results, but slightly increased in the 500 cGy group and slightly decreased in the 50 and 160 cGy groups.
Soucy et al., 2011 | In vivo. 56Fe ions were used to irradiate rats (0.5 Gy/min). PWV measured with Doppler probe and ECG was used to determine vascular remodeling. | At 4 months after irradiation with 1 Gy, PWV increased by ~0.5 m/s. At 8 months, PWV remained at a 0.5 m/s increase over control.
Yu et al., 2011 | In vivo. 2 and 5 Gy 56Fe ions were irradiated onto apoE-/- mice, and intima thickness of the carotid artery was measured using hematoxylin and eosin staining after 13 and 40 weeks. | At both doses, after 13 weeks, intima thickness increased 1.4-fold. Intima thickness was the same as control after 40 weeks.
Soucy et al., 2010 | In vivo. Rats were irradiated with 5 Gy 137Cs gamma radiation and PWV, measured with Doppler probe and electrocardiogram (ECG) over 2 weeks, was used as a measure of aortic stiffness and vascular remodeling. | PWV increased 1.1-fold (not significant) after 1 day, 1.2-fold after 1 week and 1.2-fold after 2 weeks.
Hamada et al., 2020 | In vivo. Male mice were irradiated by 5 Gy 137Cs gamma rays (0.5 Gy/min). Vascular remodeling was measured after 1, 3 and 6 months through a Miles assay to show vascular permeability, vascular endothelial cadherin (VE-cadherin, a marker for adherens junctions) levels and number of endothelial detachments. | Vascular permeability increased 8-fold at 1 month, 16-fold at 3 months and 5-fold at 6 months shown by staining intensity. VE-cadherin decreased about 0.2-fold after 1, 3, and 6 months. Percent of mice with total endothelial detachments increased from 0 to 20% at 1 month, 34% at 3 months and 90% at 6 months post-irradiation.
Shen et al., 2018 | In vivo. Male mice irradiated with 18 Gy X-rays had measurements of aortic thickness determined from 3 to 84 days post-irradiation using hematoxylin and eosin staining. The accumulation of collagen was measured using Sirius red staining from 3 to 84 days. | Aortic thickness increased 1.1-fold after 3 days (ns), 1.4-fold after 7 days, 1.3-fold after 14 and 28 days and 1.2-fold (ns) after 84 days. Collagen increased 1.4-fold 14-, 28- and 84- days post-irradiation.
Azimzadeh et al., 2015 | In vivo. 10-week-old male C57Bl/6 mice received cardiac irradiation at 8 or 16 Gy with X-rays. Serum oxLDL was measured using ELISA 16 weeks post-irradiation. | After 16 weeks, oxLDL increased 1.2-fold after 8 Gy and 1.1-fold after 16 Gy compared to 0 Gy control.

Feedback loops:
None exist

Taxonomic applicability:
The relationship has been shown in vivo in mice and rats and ex vivo in human models. Majority of studies used males. Evidence came from either adult or adolescent animals. However, the relationship is plausible at any life stage.

References:
Azimzadeh, O. et al. (2015), “Integrative Proteomics and Targeted Transcriptomics Analyses in Cardiac Endothelial Cells Unravel Mechanisms of Long-Term Radiation-Induced Vascular Dysfunction”, Journal of Proteome Research, Vol. 14/2, American Chemical Society, Washington, https://doi.org/10.1021/pr501141b
Berk, B. C. and V. A. Korshunov (2006), “Genetic determinants of vascular remodelling”, The Candian Journal of Cardiology, Vol. 22, Elsevier, Amsterdam, https://doi.org/10.1016/s0828-282x(06)70980-1
Boerma, M. et al. (2016), “Effects of ionizing radiation on the heart”, Mutation Research/Reviews in Mutation Research, Vol. 770, Elsevier, Amsterdam, https://doi.org/10.1016/j.mrrev.2016.07.003
Boerma, M. et al. (2015), “Space radiation and cardiovascular disease risk”, World Journal of Cardiology, Vol. 7/12, Baishideng Publishing Group, Pleasanton, https://doi.org/10.4330/wjc.v7.i12.882
Ebrahimian, T. et al. (2015), “Chronic Gamma-Irradiation Induces a Dose-Rate-Dependent Pro-inflammatory Response and Associated Loss of Function in Human Umbilical Vein Endothelial Cells”, Radiation research, Vol. 183/4, BioOne, Washington, https://doi.org/10.1667/RR13732.1
EPRI. (2020). Cardiovascular Risks from Low Dose Radiation Exposure: Review and Scientific Appraisal of the Literature.
Gibbons, G. H., and V. J. Dzau (1994), “The Emerging Concept of Vascular Remodeling”, New England Journal of Medicine, Vol. 330/20, Massachusetts Medical Society, Waltham, https://doi.org/10.1056/NEJM199405193302008.
Grabham, P. et al. (2011), “Effects of ionizing radiation on three-dimensional human vessel models: differential effects according to radiation quality and cellular development”, Radiation Research, Vol. 175, BioOne, https://doi.org/10.1667/RR2289.1
Grabham, P. and P. Sharma (2013), “The effects of radiation on angiogenesis”, Vascular Cell, Vol. 5/1, Publiverse Online S.R.L., Bucharest, https://doi.org/10.1186/2045-824X-5-19.
Guéguen, Y. et al. (2019), “Adaptive responses to low doses of radiation or chemicals: their cellular and molecular mechanisms”, Cellular and molecular life sciences : CMLS, Vol. 76/7, Springer, London, https://doi.org/10.1007/s00018-018-2987-5
Hamada, N. et al. (2022), “Temporal Changes in Sparing and Enhancing Dose Protraction Effects of Ionizing Irradiation for Aortic Damage in Wild-Type Mice”, Cancers, Vol. 14/14, MDPI, Basel, https://doi.org/10.3390/cancers14143319
Hamada, N. et al. (2021), “Vascular damage in the aorta of wild-type mice exposed to ionizing radiation: Sparing and enhancing effects of dose protraction”, Cancers, Vol.13/21, Multidisciplinary Digital Publishing Institute, Basel, https://doi.org/10.3390/cancers13215344.
Hamada, N. et al. (2020), “Ionizing Irradiation Induces Vascular Damage in the Aorta of Wild-Type Mice”, Cancers, Vol. 12/10, Multidisciplinary Digital Publishing Institute, Basel, https://doi.org/10.3390/CANCERS12103030.
Hamada, N. et al. (2014), “Emerging issues in radiogenic cataracts and cardiovascular disease”, Journal of radiation research, Vol. 55/5, Oxford University Press. https://doi.org/10.1093/jrr/rru036
Harvey, A., A. C. Montezano and R. M. Touyz (2015), “Vascular biology of ageing—Implications in hypertension”, Journal of Molecular and Cellular Cardiology, Vol. 83, Elsevier, Amsterdam, https://doi.org/10.1016/j.yjmcc.2015.04.011
Hughson, R.L., A. Helm and M. Durante (2017), “Heart in space: Effect of the extraterrestrial environment on the cardiovascular system”, Nature Reviews Cardiology, Vol. 15/3, Nature Portfolio, London, https://doi.org/10.1038/nrcardio.2017.157.
Kessler, E. L. et al. (2019), “Sex-specific influence on cardiac structural remodeling and therapy in cardiovascular disease”, Biology of Sex Differences, Vol. 10/7, BioMed Central, London, https://doi.org/10.1186/s13293-019-0223-0
Mitchell, A. et al. (2019), “Cardiovascular effects of space radiation: implications for future human deep space exploration”, European Journal of Preventive Cardiology, Vol. 26/16, SAGE Publishing, Thousand Oaks,
North, B. J. and D. A. Sinclair (2012), “The Intersection Between Aging and Cardiovascular Disease”, Circulation Research, Vol. 110/8, Lippincott Williams & Wilkins, Philadelphia, https://doi.org/10.1161/CIRCRESAHA.111.246876
Patel, S. (2020), “The effects of microgravity and space radiation on cardiovascular health: From low-Earth orbit and beyond”, IJC Heart and Vasculature, Vol. 30, Elsevier, Amsterdam, https://doi.org/10.1016/j.ijcha.2020.100595.
Pereira, T., C. Correia and J. Cardoso (2015), “Novel Methods for Pulse Wave Velocity Measurement”, Journal of Medical and Biological Engineering, Vol. 35/5, Springer, New York, https://doi.org/10.1007/s40846-015-0086-8.
Poznyak, A. V. et al. (2021), “Overview of OxLDL and Its Impact on Cardiovascular Health: Focus on Atherosclerosis”, Frontiers in Pharmacology, Vol. 11, Frontiers, https://doi.org/10.3389/fphar.2020.613780
Russel et al., (2009), “Novel insights into pathological changes in muscular arteries of radiotherapy patients”, Radiotherapy and Oncology, Vol. 92, Elsevier, Amsterdam, https://doi.org/10.1016/j.radonc.2009.05.021
Sárközy, M. et al. (2019), “Selective heart irradiation induces cardiac overexpression of the pro-hypertrophic miR-212”, Frontiers in Oncology, Vol. 9, Frontiers Media SA, Lausanne, https://doi.org/10.3389/fonc.2019.00598.
Shen, Y. et al. (2018), “Transplantation of bone marrow mesenchymal stem cells prevents radiation-induced artery injury by suppressing oxidative stress and inflammation”, Oxidative Medicine and Cellular Longevity, Vol. 2018, Hindawi, London, https://doi.org/10.1155/2018/5942916.
Schmidt-Ullrich, R. K. et al. (2000), “Signal Transduction and Cellular Radiation Responses”, Radiation Research, Vol. 153, Radiation Research Society, Bozeman, https://doi.org/10.1667/0033-7587(2000)153[0245:STACRR]2.0.CO;2
Slezak, J. et al. (2017), “Potential markers and metabolic processes involved in the mechanism of radiation-induced heart injury”, Canadian journal of physiology and pharmacology, Vol. 95/10, Canadian Science Publishing, Ottawa, https://doi.org/10.1139/cjpp-2017-0121.
Soloviev, A. I. and I.V. Kizub (2019), “Mechanisms of vascular dysfunction evoked by ionizing radiation and possible targets for its pharmacological correction”, Biochemical pharmacology, Vol. 159, Elsevier, Amsterdam, https://doi.org/10.1016/j.bcp.2018.11.019.
Soucy, K. G. et al. (2011), “HZE 56Fe-Ion Irradiation Induces Endothelial Dysfunction in Rat Aorta: Role of Xanthine Oxidase”, Radiation Research, Vol. 176/4, Radiation Research Society, Bozeman, https://doi.org/10.1667/RR2598.1. 
Soucy, K. G. et al. (2010), “Dietary inhibition of xanthine oxidase attenuates radiation-induced endothelial dysfunction in rat aorta”, Journal of Applied Physiology, Vol. 108/5, American Physiological Society, Rockville, https://doi.org/10.1152/japplphysiol.00946.2009. 
Soucy, K. G. et al. (2007), “Single exposure gamma-irradiation amplifies xanthine oxidase activity and induces endothelial dysfunction in rat aorta”, Radiation and Environmental Biophysics, Vol. 46/2, Springer, New York, https://doi.org/10.1007/s00411-006-0090-z. 
Sridharan, V. et al. (2020), “Effects of single-dose protons or oxygen ions on function and structure of the cardiovascular system in male Long Evans rats”, Life Sciences in Space Research, Vol. 26, Elsevier, Amsterdam, https://doi.org/10.1016/j.lssr.2020.04.002
Sylvester, C. B. et al. (2018), “Radiation-induced Cardiovascular Disease: Mechanisms and importance of Linear energy Transfer”, Frontiers in Cardiovascular Medicine, Vol. 5, Frontiers Media SA, Lausanne, https://doi.org/10.3389/fcvm.2018.00005.
Tapio, S. (2016), “Pathology and biology of radiation-induced cardiac disease”, Journal of Radiation Research, Vol. 57/5, Oxford University Press, Oxford, https://doi.org/10.1093/jrr/rrw064.
Ungvari, Z. et al. (2018), “Mechanisms of Vascular Aging”, Circulation Research, Vol. 123/7, Lippincott Williams & Wilkins, Philadelphia, https://doi.org/10.1161/CIRCRESAHA.118.311378
Winham, S. J., M. de Andrade and V. M. Miller (2015), “Genetics of cardiovascular disease: Importance of sex and ethnicity”, Atherosclerosis, Vol. 241/1, Elsevier, Amsterdam, https://doi.org/10.1016/j.atherosclerosis.2015.03.021
Yu, T. et al. (2011), “Iron-ion radiation accelerates atherosclerosis in apolipoprotein E-Deficient mice”, Radiation Research, Vol. 175/6, Radiation Research Society, Bozeman, https://doi.org/10.1667/RR2482.1.
Zieman, S. J., V. Melenovsky and D. A. Kass (2005), “Mechanisms, Pathophysiology, and Therapy of Arterial Stiffness”, Arteriosclerosis, Thrombosis, and Vascular Biology, Vol. 25/5, Lippincott Williams & Wilkins, Philadelphia, https://doi.org/10.1161/01.ATV.0000160548.78317.29.